MNXR179880: alcohol dehydrogenase [NAD(P)+]

Reaction: (6E)-8-hydroxygeraniol + NADP(+) = (6E)-8-oxogeranial + NADPH
Not balanced or not checked.
Compounds:
- (6E)-8-hydroxygeraniol (MNXM1107746; chebi:64235), C10H18O2, charge 0, SMILES C/C(=C\CC/C(C)=C/CO)CO
- NADP(+) (MNXM5; chebi:58349), C21H25N7O17P3, charge -3, SMILES NC(=O)C1=CC=C[N+]([C@@H]2O[C@H](COP(=O)([O-])OP(=O)([O-])OC[C@H]3O[C@@H](N4C=NC5=C4N=CN=C5N)[C@H](OP(=O)([O-])[O-])[C@@H]3O)[C@@H](O)[C@H]2O)=C1
- (6E)-8-oxogeranial (MNXM1790; chebi:64239), C10H14O2, charge 0, SMILES C/C(C=O)=C\CC/C(C)=C/C=O
- NADPH (MNXM738702; chebi:57783), C21H26N7O17P3, charge -4, SMILES NC(=O)C1=CN([C@@H]2O[C@H](COP(=O)([O-])OP(=O)([O-])OC[C@H]3O[C@@H](N4C=NC5=C4N=CN=C5N)[C@H](OP(=O)([O-])[O-])[C@@H]3O)[C@@H](O)[C@H]2O)C=CC1
EC numbers: 1.1.1.71 (alcohol dehydrogenase [NAD(P)(+)])

The same reaction in each source database:
- ModelSEED rxn31544 (alcohol dehydrogenase [NAD(P)+]; ALCOHOL-DEHYDROGENASE-NADP+-RXN.c.metaexp.CPD-7857_CPD-9978_NADP_NADPH; alcohol dehydrogenase [NAD(P)]; alcohol:NAD(P)+ oxidoreductase; aldehyde reductase (NADPH/NADH); retinal reductase): NADP + 8-Hydroxygeraniol = NADPH + 3 H+ + 8-Oxogeranial
